EC 1.6.1.4: NAD(P)+ transhydrogenase (ferredoxin) (BRENDA)
Synonyms: NADH-dependent reduced ferredoxin:NADP+ oxidoreductase, NADPH:ferredoxin oxidoreductase, NfnAB, PntAB

Protein in Clostridium kluyveri: CKL_0459 (A5N5D2), CKL_0460 (A5N5D3) (A5N5D2: NfnA, A5N5D3: NfnB) [Wang 2010]
Natural substrates and products in Clostridium kluyveri: NADH + H+ + 2 NADP+ + 2 reduced ferredoxin iron-sulfur cluster <=> NAD+ + 2 NADPH + 2 reduced ferredoxin iron-sulfur cluster (the iron-sulfur flavoprotein complex, isolated from the bacterium Clostridium kluyveri, couples the exergonic reduction of NADP+ with reduced ferredoxin and the endergonic reduction of NADP+ with NADH) [Wang 2010]
Substrates and products in Clostridium kluyveri: NAD+ + 2 NADPH + 2 oxidized ferredoxin iron-sulfur cluster <=> NADH + H+ + 2 NADP+ + reduced ferredoxin iron-sulfur cluster (in the absence of NAD+, ferredoxin is only very slowly reduced (0.5% of the rate seen in the presence of NAD+). In the absence of ferredoxin, NAD+ is only very slowly reduced (less than 1% of the rate observed in the presence of ferredoxin)) [Wang 2010]; NADH + H+ + 2 NADP+ + 2 reduced ferredoxin iron-sulfur cluster <=> NAD+ + 2 NADPH + 2 oxidized ferredoxin iron-sulfur cluster (the iron-sulfur flavoprotein complex, isolated from the bacterium Clostridium kluyveri, couples the exergonic reduction of NADP+ with reduced ferredoxin and the endergonic reduction of NADP+ with NADH. In the absence of NAD+, ferredoxin is only very slowly reduced (0.5% of the rate seen in the presence of NAD+)) [Wang 2010]
Cofactors in Clostridium kluyveri: FAD (iron-sulfur flavoprotein complex. Subunit NfnB contains FAD) [Wang 2010]; iron-sulfur centre (iron-sulfur flavoprotein complex, subunit NfnA has a predicted [2Fe2S] binding site, subunit NfnB has two predicted [4Fe4S] binding sites. UV-visible spectrum shows that the NfnAB complex contains up to 10 Fe molecules per heterodimer, which is consistent with the presence of two [4Fe4S] and one [2Fe2S] clusters) [Wang 2010]
KM in Clostridium kluyveri: 0.025 mM for NADPH (pH 7, 37°C) [Wang 2010]; 1 mM for NAD+ (pH 7, 37°C) [Wang 2010]
Localisation in Clostridium kluyveri: cytoplasm [Wang 2010]
Subunits in Clostridium kluyveri: heterodimer [Wang 2010]
pH optimum in Clostridium kluyveri: 7 [Wang 2010]
Temperature optimum in Clostridium kluyveri: 37 °C (assay at) [Wang 2010]
Cloning in Clostridium kluyveri: expression in Escherichia coli [Wang 2010]
Names used in Clostridium kluyveri: NADH-dependent reduced ferredoxin:NADP+ oxidoreductase [Wang 2010]; NfnAB [Wang 2010]

Protein in Pyrococcus furiosus: sudA (Q8U195), sudB (Q8U194) (Q8U195: subunit alpha, Q8U194: subunit beta) [Nguyen 2017, Lubner 2017]
Substrates and products in Pyrococcus furiosus: NADH + H+ + 2 NADP+ + 2 reduced ferredoxin [iron-sulfur] cluster -> NAD+ + 2 NADPH + 2 oxidized ferredoxin [iron-sulfur] cluster [Nguyen 2017]; NAD+ + 2 NADPH + 2 oxidized ferredoxin [iron-sulfur] cluster -> NADH + H+ + 2 NADP+ + 2 reduced ferredoxin [iron-sulfur] cluster (reduction of both NAD+ and Fd by Nfn enzymes is coupled to the bifurcation of electrons from NADPH oxidation. The exergonic coupling of the NADP(H) and NAD(H) half reactions in Nfn is presumed to be mediated by NADPH oxidation at L-FAD followed by electron transfer to the proximal [2Fe-2S] cluster and subsequently the NAD(H) binding site at S-FAD. Biophysical analysis of the enzyme provides the first direct insight into the mechanism of flavin-based electron bifurcation and the requisite structural features) [Lubner 2017]
Cofactors in Pyrococcus furiosus: flavin (flavoprotein) [Nguyen 2017]; FAD (the 31000 Da subunit contains one FAD (S-FAD) and a [2Fe-2S] cluster with an unusual Asp ligand. The 53000 Da subunit contains one FAD (L-FAD), which is the site of electron bifurcation, and two [4Fe-4S] clusters. The L-FAD proximal [4Fe-4S] cluster coordination includes an unusual Glu ligand. S-FAD and L-FAD bind NADH and NADPH, respectively) [Lubner 2017]; [2Fe-2S]-center (the 31000 Da subunit contains one FAD (S-FAD) and a [2Fe-2S] cluster. The [2Fe-2S] cluster is unusual, with a relatively high (positive) reduction potential and coordination by one Asp and three Cys ligands) [Lubner 2017]; [4Fe-4S]-center (the 53000 Da subunit contains one FAD (L-FAD), which is the site of electron bifurcation, and two [4Fe-4S] clusters) [Lubner 2017]
Function in Pyrococcus furiosus: metabolism (the enzyme has a key role in maintaining redox homeostasis. It is involved in maintaining the cellular redox balance, producing NADPH for biosynthesis by recycling the two other primary redox carriers, NADH and ferredoxin. The enzyme effectively couples the endergonic reduction of NADP+ by NADH and the exergonic reduction of NADP+ by reduced ferredoxin, thereby maintaining a high ratio of NADPH/NADP+ to drive biosynthesis. The Pyrococcus furiosus genome encodes an NfnI paralog termed NfnII, and the two are differentially expressed, depending on the growth conditions. Deletion of the genes encoding either NfnI or NfnII affects the cellular concentrations of NAD(P)H and particularly NADPH. This results in a moderate to severe growth phenotype in deletion mutants, demonstrating a key role for each enzyme in maintaining redox homeostasis) [Nguyen 2017]
Subunits in Pyrococcus furiosus: heterodimer (1 * 31000 + 1 * 53000, SDS-PAGE) [Lubner 2017]
Names used in Pyrococcus furiosus: NADH-dependent ferredoxin NADP+ oxidoreductase I [Nguyen 2017]; Nfn1 [Nguyen 2017]; PF1327-28 [Nguyen 2017]; NfnI [Lubner 2017]

Protein in Thermotoga maritima: TM_1639 (Q9X1X4) [Demmer 2015]
Natural substrates and products in Thermotoga maritima: NADH + H+ + NADP+ + reduced ferredoxin [iron-sulfur] cluster -> NAD+ + NADPH + oxidized ferredoxin [iron-sulfur] cluster [Demmer 2015]
Cofactors in Thermotoga maritima: FAD [Demmer 2015]
Metals and ions in Thermotoga maritima: Fe2+ (the enzyme contains an iron-sulfur center, a [4Fe-4S]-center, and a [2Fe-2S]-center) [Demmer 2015]
Subunits in Thermotoga maritima: heterodimer (1 * 50000 + 1 *30000, SDS-PAGE) [Demmer 2015]
Crystal structure in Thermotoga maritima: sitting drop vapor diffusion method, using 0.225 M NH4H2PO4, 5% (v/v) ethanol, 20% (v/v) glycerol [Demmer 2015]
Cloning in Thermotoga maritima: expressed in Escherichia coli C41(DE3) cells [Demmer 2015]
Purification in Thermotoga maritima: Strep-Tactin column chromatography and Sephacryl S-200 gel filtration [Demmer 2015]
Names used in Thermotoga maritima: NADH-dependent reduced ferredoxin:NADP oxidoreductase [Demmer 2015]; NfnAB [Demmer 2015]

Protein in Pseudomonas putida: studied in [Lewis 2013]
Natural substrates and products in Pseudomonas putida: NADH + H+ + NADP+ + reduced ferredoxin [iron-sulfur] cluster -> NAD+ + NADPH + oxidized ferredoxin [iron-sulfur] cluster [Lewis 2013]
Cofactors in Pseudomonas putida: iron-sulfur centre [Lewis 2013]
Metals and ions in Pseudomonas putida: Fe2+ (the enzyme contains an iron-sulfur center) [Lewis 2013]
Function in Pseudomonas putida: metabolism (the enzyme is is necessary for effective sulfate assimilation) [Lewis 2013]
Names used in Pseudomonas putida: ferredoxin: NAD(P)H oxidoreductase [Lewis 2013]; ferredoxin:NADP+ oxidoreductase [Lewis 2013]; FprA [Lewis 2013]

Protein in Nitrobacter winogradskyi: studied in [Kurokawa 1987]
Substrates and products in Nitrobacter winogradskyi: flavoenzyme, additionally shows NADPH-cytochrome c reductase activity, EC 1.6.2.4 [Kurokawa 1987]; NADH + H+ + 2 NADP+ + 2 reduced ferredoxin [iron-sulfur] cluster -> NAD+ + 2 NADPH + 2 oxidized ferredoxin [iron-sulfur] cluster (product: 0.064 mol of NAD + is reduced per mol of enzyme per s with NADPH produced continuously by glucose-6-phosphate dehydrogenase system) [Kurokawa 1987]
Cofactors in Nitrobacter winogradskyi: FAD [Kurokawa 1987]

Protein in Clostridium kluyveri DSM 555: CKL_0459 (A5N5D2), CKL_0460 (A5N5D3) (A5N5D2: NfnA, A5N5D3: NfnB) [Wang 2010]
Natural substrates and products in Clostridium kluyveri DSM 555: NADH + H+ + 2 NADP+ + 2 reduced ferredoxin iron-sulfur cluster <=> NAD+ + 2 NADPH + 2 reduced ferredoxin iron-sulfur cluster (the iron-sulfur flavoprotein complex, isolated from the bacterium Clostridium kluyveri, couples the exergonic reduction of NADP+ with reduced ferredoxin and the endergonic reduction of NADP+ with NADH) [Wang 2010]
Substrates and products in Clostridium kluyveri DSM 555: NAD+ + 2 NADPH + 2 oxidized ferredoxin iron-sulfur cluster <=> NADH + H+ + 2 NADP+ + reduced ferredoxin iron-sulfur cluster (in the absence of NAD+, ferredoxin is only very slowly reduced (0.5% of the rate seen in the presence of NAD+). In the absence of ferredoxin, NAD+ is only very slowly reduced (less than 1% of the rate observed in the presence of ferredoxin)) [Wang 2010]; NADH + H+ + 2 NADP+ + 2 reduced ferredoxin iron-sulfur cluster <=> NAD+ + 2 NADPH + 2 oxidized ferredoxin iron-sulfur cluster (the iron-sulfur flavoprotein complex, isolated from the bacterium Clostridium kluyveri, couples the exergonic reduction of NADP+ with reduced ferredoxin and the endergonic reduction of NADP+ with NADH. In the absence of NAD+, ferredoxin is only very slowly reduced (0.5% of the rate seen in the presence of NAD+)) [Wang 2010]

Protein in Escherichia coli: studied in [Cho 2011]
Application in Escherichia coli: synthesis (improvement of hydrogen production is achieved by overexpression of membrane-integral nicotinamide nucleotide transhydrogenase PntAB and deletion of soluble pyridine nucleotide transhydrogenase SthA. A 3.9fold increased hydrogen yield is observed) [Cho 2011]
Names used in Escherichia coli: NADPH:ferredoxin oxidoreductase [Cho 2011]; PntAB [Cho 2011]

Protein in Thermoanaerobacterium saccharolyticum: studied in [Tian 2016]
Natural substrates and products in Thermoanaerobacterium saccharolyticum: NADH + H+ + NADP+ + reduced ferredoxin [iron-sulfur] cluster -> NAD+ + NADPH + oxidized ferredoxin [iron-sulfur] cluster [Tian 2016]
Metals and ions in Thermoanaerobacterium saccharolyticum: Fe2+ (the enzyme contains a [2Fe-2S]-center) [Tian 2016]
Names used in Thermoanaerobacterium saccharolyticum: NfnAB [Tian 2016]

Protein in Thermoanaerobacterium saccharolyticum LL1025: studied in [Tian 2016]
Natural substrates and products in Thermoanaerobacterium saccharolyticum LL1025: NADH + H+ + NADP+ + reduced ferredoxin [iron-sulfur] cluster -> NAD+ + NADPH + oxidized ferredoxin [iron-sulfur] cluster [Tian 2016]

Protein in Pseudomonas putida DSM 3601: studied in [Lewis 2013]
Natural substrates and products in Pseudomonas putida DSM 3601: NADH + H+ + NADP+ + reduced ferredoxin [iron-sulfur] cluster -> NAD+ + NADPH + oxidized ferredoxin [iron-sulfur] cluster [Lewis 2013]

Protein in Thermotoga maritima ATCC 43589: TM_1639 (Q9X1X4) [Demmer 2015]
Natural substrates and products in Thermotoga maritima ATCC 43589: NADH + H+ + NADP+ + reduced ferredoxin [iron-sulfur] cluster -> NAD+ + NADPH + oxidized ferredoxin [iron-sulfur] cluster [Demmer 2015]

Protein in Nitrobacter winogradskyi ATCC 14123: studied in [Kurokawa 1987]

References:
[Kurokawa 1987] Kurokawa, T.; Fukumori, Y.; Yamanaka, T. Purification of a flavoprotein having NADPH-cytochrome c reductase and transhydrogenase activities from Nitrobacter winogradskyi and its molecular and enzymatic properties (1987), Arch. Microbiol., 148, 95-99.
[Wang 2010] Wang, S.; Huang, H.; Moll, J.; Thauer, R.K. NADP+ reduction with reduced ferredoxin and NADP+ reduction with NADH are coupled via an electron-bifurcating enzyme complex in Clostridium kluyveri (2010), J. Bacteriol., 192, 5115-5123.
[Cho 2011] Cho, H.; Kim, Y.; Min, B.; Jung, G.; Park, J. Improvement of hydrogen production yield by rebalancing NADPH/NADH ratio in a recombinant Escherichia coli (2011), J. Nanoelectr. Optoelectr., 6, 343-347.
[Tian 2016] Tian, L.; Lo, J.; Shao, X.; Zheng, T.; Olson, D.; Lynd, L. Ferredoxin NAD+ oxidoreductase of Thermoanaerobacterium saccharolyticum and its role in ethanol formation (2016), Appl. Environ. Microbiol., 82, 7134-7141 .
[Lewis 2013] Lewis, T.; Glassing, A.; Harper, J.; Franklin, M. Role for ferredoxin NAD(P)H oxidoreductase (FprA) in sulfate assimilation and siderophore biosynthesis in pseudomonads (2013), J. Bacteriol., 195, 3876-3887 .
[Demmer 2015] Demmer, J.K.; Huang, H.; Wang, S.; Demmer, U.; Thauer, R.K.; Ermler, U. Insights into flavin-based electron bifurcation via the NADH-dependent reduced ferredoxin NADP oxidoreductase structure (2015), J. Biol. Chem., 290, 21985-21995 .
[Nguyen 2017] Nguyen, D.M.N.; Schut, G.J.; Zadvornyy, O.A.; Tokmina-Lukaszewska, M.; Poudel, S.; Lipscomb, G.L.; Adams, L.A.; Dinsmore, J.T.; Nixon, W.J.; Boyd, E.S.; Bothner, B.; Peters, J.W.; Adams, M.W.W. Two functionally distinct NADP+-dependent ferredoxin oxidoreductases maintain the primary redox balance of Pyrococcus furiosus (2017), J. Biol. Chem., 292, 14603-14616 .
[Lubner 2017] Lubner, C.E.; Jennings, D.P.; Mulder, D.W.; Schut, G.J.; Zadvornyy, O.A.; Hoben, J.P.; Tokmina-Lukaszewska, M.; Berry, L.; Nguyen, D.M.; Lipscomb, G.L.; Bothner, B.; Jones, A.K.; Miller, A.F.; King, P.W.; Adams, M.W.W.; Peters, J.W. Mechanistic insights into energy conservation by flavin-based electron bifurcation (2017), Nat. Chem. Biol., 13, 655-659 .